iCN900: Purine metabolism
Organism: Clostridioides difficile 630
75 reactions and 55 genes.

1. ADPribose diphosphatase (ADPRDP), EC 3.6.1.13
   ADPribose + H2O <=> AMP + 2 H+ + Alpha-D-Ribose 5-phosphate  (cytosol)
   Genes: nudF [CD630_12200]
   MetaNetX MNXR95480

2. Adenylate kinase (ADK1), EC 2.7.4.3
   AMP + ATP => 2 ADP  (cytosol)
   Genes: adk [CD630_00910]
   Rhea 12975, 12973; KEGG R00127; MetaNetX MNXR95450

3. Glutamine phosphoribosyldiphosphate amidotransferase (GLUPRT), EC 2.4.2.14
   L-Glutamine + H2O + 5-Phospho-alpha-D-ribose 1-diphosphate => L-Glutamate + Diphosphate + 5-Phospho-beta-D-ribosylamine  (cytosol)
   Genes: purF [CD630_02200]
   Rhea 14905, 14908; KEGG R01072; MetaNetX MNXR100287

4. Phosphoribosylglycinamide synthase (PRAGSr), EC 6.3.4.13
   ATP + Glycine + 5-Phospho-beta-D-ribosylamine => ADP + N1-(5-Phospho-D-ribosyl)glycinamide + H+ + Phosphate  (cytosol)
   Genes: purD [CD630_02240]
   KEGG R04144; MetaNetX MNXR103139

5. GAR transformylase-T (GART), EC 2.1.2.-
   ATP + Formate + N1-(5-Phospho-D-ribosyl)glycinamide => ADP + N2-Formyl-N1-(5-phospho-D-ribosyl)glycinamide + H+ + Phosphate  (cytosol)
   Genes: purN [CD630_02220]
   Rhea 24830, 24832; KEGG R06974; MetaNetX MNXR100042

6. Phosphoribosylformylglycinamidine synthase (PRFGS), EC 6.3.5.3
   ATP + N2-Formyl-N1-(5-phospho-D-ribosyl)glycinamide + L-Glutamine + H2O => ADP + 2-(Formamido)-N1-(5-phospho-D-ribosyl)acetamidine + L-Glutamate + H+ + Phosphate  (cytosol)
   Genes: purL [CD630_02250]
   Rhea 17132, 17129; MetaNetX MNXR138721

7. Phosphoribosylaminoimidazole synthase (PRAIS), EC 6.3.3.1
   ATP + 2-(Formamido)-N1-(5-phospho-D-ribosyl)acetamidine => ADP + 5-amino-1-(5-phospho-D-ribosyl)imidazole + 2 H+ + Phosphate  (cytosol)
   Genes: purG [CD630_02210]
   Rhea 23033, 23032; MetaNetX MNXR138720

8. Phosphoribosylaminoimidazole carboxylase (AIRCr), EC 4.1.1.21
   5-amino-1-(5-phospho-D-ribosyl)imidazole + CO2 <=> 5-amino-1-(5-phospho-D-ribosyl)imidazole-4-carboxylate + H+  (cytosol)
   Genes: purE [CD630_02180]
   Rhea 10794, 10795; MetaNetX MNXR95646

9. Phosphoribosylaminoimidazolesuccinocarboxamide synthase (PRASCSi), EC 6.3.2.6
   5-amino-1-(5-phospho-D-ribosyl)imidazole-4-carboxylate + L-Aspartate + ATP => (S)-2-[5-Amino-1-(5-phospho-D-ribosyl)imidazole-4-carboxamido]succinate + ADP + H+ + Phosphate  (cytosol)
   Genes: purC [CD630_02190] or CD630_04890
   Rhea 22631, 22628; KEGG R04591; MetaNetX MNXR108987

10. Adenylosuccinate lyase (ADSL2r), EC 4.3.2.2
   (S)-2-[5-Amino-1-(5-phospho-D-ribosyl)imidazole-4-carboxamido]succinate => 5-Amino-1-(5-Phospho-D-ribosyl)imidazole-4-carboxamide + Fumarate  (cytosol)
   Genes: purB [CD630_13340]
   Rhea 23920, 23923; KEGG R04559; MetaNetX MNXR108966

11. Phosphoribosylaminoimidazolecarboxamide formyltransferase (AICART), EC 2.1.2.3
   10-Formyltetrahydrofolate + 5-Amino-1-(5-Phospho-D-ribosyl)imidazole-4-carboxamide => 5-Formamido-1-(5-phospho-D-ribosyl)imidazole-4-carboxamide + 5,6,7,8-Tetrahydrofolate  (cytosol)
   Genes: CD630_08410
   Rhea 22192, 22193; KEGG R04560; MetaNetX MNXR95639

12. IMP cyclohydrolase (IMPC), EC 2.1.2.3, 3.5.4.10
   5-Formamido-1-(5-phospho-D-ribosyl)imidazole-4-carboxamide => H2O + IMP  (cytosol)
   Genes: purH [CD630_02230]
   Rhea 18446, 18445; KEGG R01127; MetaNetX MNXR100783

13. Adenylosuccinate synthase (ADSS), EC 6.3.4.4
   L-Aspartate + GTP + IMP => N6-(1,2-Dicarboxyethyl)-AMP + GDP + 2 H+ + Phosphate  (cytosol)
   Genes: purA [CD630_36550]
   Rhea 15755, 15756; KEGG R01135; MetaNetX MNXR95495

14. Adenylsuccinate lyase (ADSL1r), EC 4.3.2.2
   N6-(1,2-Dicarboxyethyl)-AMP => AMP + Fumarate  (cytosol)
   Genes: purB [CD630_13340]
   Rhea 16854, 16853; KEGG R01083; MetaNetX MNXR95493

15. IMP dehydrogenase (IMPD), EC 1.1.1.205
   H2O + IMP + NAD+ => H+ + NADH + Xanthosine 5'-phosphate  (cytosol)
   Genes: guaB [CD630_23350]
   Rhea 11711, 11710; KEGG R01130; MetaNetX MNXR100830

16. GMP synthase (GMPS2), EC 6.3.5.2
   ATP + L-Glutamine + H2O + Xanthosine 5'-phosphate => AMP + L-Glutamate + GMP + 2 H+ + Diphosphate  (cytosol)
   Genes: guaA [CD630_01980]
   Rhea 11680, 11682; KEGG R01231; MetaNetX MNXR100384

17. 5'-nucleotidase (GMP) (NTD9), EC 3.1.3.5
   GMP + H2O => Guanosine + Phosphate  (cytosol)
   Genes: CD630_01990 or CD630_25370
   Rhea 27715, 27716; KEGG R01227; MetaNetX MNXR100381

18. Ribosylpyrimidine nucleosidase (GNNUC), EC 3.2.2.8, 3.2.2.1
   Guanosine + H2O => Guanine + D-Ribose  (cytosol)
   Genes: iunH [CD630_16820]
   Rhea 30774, 30771; KEGG R01677; MetaNetX MNXR100392

19. Guanine phosphoribosyltransferase (GUAPRT), EC 2.4.2.8, 2.4.2.7, 2.4.2.22
   Guanine + 5-Phospho-alpha-D-ribose 1-diphosphate => GMP + Diphosphate  (cytosol)
   Genes: hpt [CD630_26910] or hpt1 [CD630_32310]
   Rhea 25427, 25426; KEGG R01229; MetaNetX MNXR100409

20. Guanylate kinase (GMP:ATP) (GK1), EC 2.7.4.8
   ATP + GMP => ADP + GDP  (cytosol)
   Genes: gmk [CD630_25880]
   Rhea 20783, 20782; KEGG R00332; MetaNetX MNXR100144

21. Purine-nucleoside phosphorylase (Deoxyguanosine) (PUNP4), EC 2.4.2.1, 2.4.2.4
   Deoxyguanosine + Phosphate <=> 2-Deoxy-D-ribose 1-phosphate + Guanine  (cytosol)
   Genes: pupG [CD630_12240]
   Rhea 27741, 27738; KEGG R01969; MetaNetX MNXR103346

22. R1PI
   2-Deoxy-D-ribose 1-phosphate + 2 H+ <=> 2-deoxy-alpha-D-ribose 1-phosphate  (cytosol)

23. Purine-nucleoside phosphorylase (Deoxyinosine) (PUNP6), EC 2.4.2.1, 2.4.2.4
   Deoxyinosine + Phosphate <=> 2-Deoxy-D-ribose 1-phosphate + Hypoxanthine  (cytosol)
   Genes: pupG [CD630_12240]
   Rhea 27750, 27751; KEGG R02748; MetaNetX MNXR103348

24. Hypoxanthine dehydrogenase (HXAND), EC 1.17.1.4
   H2O + Hypoxanthine + NAD+ => H+ + NADH + Xanthine  (cytosol)
   Genes: CD630_20740 or xdhA [CD630_20730] or (xdhA1 [CD630_20790] and CD630_20800 and xdhC1 [CD630_20810]) or CD630_20870 or xdhC2 [CD630_20880] or (XdhD [CD630_20990] and XdhC3 [CD630_21000] and xdhB [CD630_21010]) or CD630_31770
   Rhea 24671, 24672; KEGG R01768; MetaNetX MNXR100747

25. Xanthine phosphoribosyltransferase (XPPT), EC 2.4.2.8, 2.4.2.22
   5-Phospho-alpha-D-ribose 1-diphosphate + Xanthine => Diphosphate + Xanthosine 5'-phosphate  (cytosol)
   Genes: xpt [CD630_23300]
   Rhea 10800, 10803; KEGG R02142; MetaNetX MNXR105243

26. GMP synthase (GMPS), EC 6.3.5.2
   ATP + Ammonium + Xanthosine 5'-phosphate => AMP + GMP + 2 H+ + Diphosphate  (cytosol)
   Genes: guaA [CD630_01980]
   Rhea 18304, 18303; KEGG R01230; MetaNetX MNXR100383

27. 5'-nucleotidase (XMP) (NTD10), EC 3.1.3.5
   H2O + Xanthosine 5'-phosphate => Phosphate + Xanthosine  (cytosol)
   Genes: CD630_25370
   Rhea 28532, 28530; KEGG R02719; MetaNetX MNXR102029

28. Purine-nucleoside phosphorylase (Xanthosine) (PUNP7), EC 2.4.2.1, 2.4.2.-
   Phosphate + Xanthosine => Alpha-D-Ribose 1-phosphate + Xanthine  (cytosol)
   Genes: pupG [CD630_12240]
   Rhea 27639, 27638; KEGG R02297; MetaNetX MNXR103349

29. XAH
   H2O + Xanthine => 4-ureido-5-imidazole carboxylate  (cytosol)

30. UI45AH
   H2O + H+ + 4-ureido-5-imidazole carboxylate => 4-amino-5-imidazole carboxylate + CO2 + Ammonium  (cytosol)

31. UI45DC
   4-amino-5-imidazole carboxylate => 4-aminoimidazole + CO2  (cytosol)

32. AI4AH
   4-aminoimidazole + H2O + H+ => 4-imidazolone + Ammonium  (cytosol)

33. IM4A
   H2O + 4-imidazolone => Formimino-glycine  (cytosol)

34. FTHFGFT
   Formimino-glycine + 5,6,7,8-Tetrahydrofolate => 5-Formiminotetrahydrofolate + Glycine  (cytosol)

35. GLYR
   Glycine + H+ + Phosphate + Selenoprotein + Reduced thioredoxin => Acetyl phosphate + H2O + Ammonium + Oxidized thioredoxin  (cytosol)
   Genes: (grdA [CD630_23520] and grdE [CD630_23540] and grdD [CD630_23480]) or (grdC [CD630_23490] and grdB [CD630_23510] and grdX [CD630_23570])

36. Ribonucleoside-diphosphate reductase (ADP) (RNDR1), EC 1.17.4.1
   ADP + Reduced thioredoxin <=> DADP + H2O + Oxidized thioredoxin  (cytosol)
   Genes: (nrdE [CD630_29950] and nrdF [CD630_29940]) or CD630_12610
   KEGG R02017; MetaNetX MNXR104060

37. Nucleoside-diphosphate kinase (ATP:dADP) (NDPK8), EC 2.7.4.6
   ATP + DADP => ADP + DATP  (cytosol)
   Rhea 27675, 27674; KEGG R01137; MetaNetX MNXR101940

38. DATP:pyruvate O2-phosphotransferase Purine metabolism EC:2.7.1.40 (r0280)
   DADP + H+ + Phosphoenolpyruvate => DATP + Pyruvate  (cytosol)
   Genes: pyk [CD630_33940]
   Rhea 30727, 30730; KEGG R01138; MetaNetX MNXR97145

39. Xanthosine hydrolase (XTSNH), EC 3.2.2.1
   H2O + Xanthosine => D-Ribose + Xanthine  (cytosol)
   Genes: iunH [CD630_16820]
   Rhea 27994, 27995; KEGG R02143; MetaNetX MNXR105245

40. Hypoxanthine phosphoribosyltransferase (Hypoxanthine) (HXPRT), EC 2.4.2.8
   Hypoxanthine + 5-Phospho-alpha-D-ribose 1-diphosphate => IMP + Diphosphate  (cytosol)
   Genes: hpt [CD630_26910] or hpt1 [CD630_32310]
   Rhea 17976, 17974; KEGG R01132; MetaNetX MNXR100752

41. Guanine deaminase (GUAD), EC 3.5.4.3
   Guanine + H2O + H+ => Ammonium + Xanthine  (cytosol)
   Genes: guaD [CD630_16630]
   Rhea 14665, 14667; KEGG R01676; MetaNetX MNXR100464

42. Purine-nucleoside phosphorylase (Guanosine) (PUNP3), EC 2.4.2.15, 2.4.2.1
   Guanosine + Phosphate => Guanine + Alpha-D-Ribose 1-phosphate  (cytosol)
   Genes: pupG [CD630_12240]
   Rhea 13236, 13234; KEGG R02147; MetaNetX MNXR103345

43. Phosphoribosylglycinamide formyltransferase (GARFT), EC 2.1.2.2
   10-Formyltetrahydrofolate + N1-(5-Phospho-D-ribosyl)glycinamide => N2-Formyl-N1-(5-phospho-D-ribosyl)glycinamide + H+ + 5,6,7,8-Tetrahydrofolate  (cytosol)
   Genes: purN [CD630_02220]
   Rhea 15053, 15054; KEGG R04325; MetaNetX MNXR99623

44. GDP diphosphokinase (GDPDPK), EC 2.7.6.5
   ATP + GDP => AMP + H+ + Guanosine 3',5'-bis(diphosphate)  (cytosol)
   Genes: relA [CD630_27440] or CD630_03450
   Rhea 28098, 28101; MetaNetX MNXR100088

45. Guanosine-3',5'-bis(diphosphate) 3'-diphosphatase (PPGPPDP), EC 3.1.7.2
   H2O + Guanosine 3',5'-bis(diphosphate) => GDP + Diphosphate  (cytosol)
   Genes: relA [CD630_27440] or CD630_03450
   Rhea 14254, 14255; KEGG R00336; MetaNetX MNXR103109

46. AP3S
   ADP + ATP + 4 H+ => P1,P3-Bis(5-adenosyl) triphosphate + Diphosphate  (cytosol)
   Genes: lysS [CD630_35520]

47. TPHAP
   H2O + P1,P3-Bis(5-adenosyl) triphosphate => ADP + AMP + 5 H+  (cytosol)

48. RNTR2_2
   Reduced FMN + GTP => DGTP + FMN + H2O  (cytosol)
   Genes: nrdD [CD630_01080]

49. Nucleoside-diphosphate kinase (ATP:GDP) (NDPK1), EC 2.7.4.6
   ATP + GDP => ADP + GTP  (cytosol)
   Rhea 27689, 27686; KEGG R00330; MetaNetX MNXR96119

50. Ribonucleoside-diphosphate reductase (GDP) (RNDR2), EC 1.17.4.1
   GDP + Reduced thioredoxin => DGDP + H2O + Oxidized thioredoxin  (cytosol)
   Genes: (nrdE [CD630_29950] and nrdF [CD630_29940]) or CD630_12610
   KEGG R02019; MetaNetX MNXR104062

51. Nucleoside-diphosphate kinase (ATP:dGDP) (NDPK5), EC 2.7.4.6
   ATP + DGDP => ADP + DGTP  (cytosol)
   Rhea 27692, 27690; KEGG R01857; MetaNetX MNXR96118

52. DGTP:pyruvate 2-O-phosphotransferase, cytosol (AGPOP), EC 2.7.1.40
   DGDP + H+ + Phosphoenolpyruvate => DGTP + Pyruvate  (cytosol)
   Genes: pyk [CD630_33940]
   Rhea 30793, 30792; KEGG R01858; MetaNetX MNXR95613

53. Carbamate kinase (CBMKr), EC 2.7.2.2
   ADP + Carbamoyl phosphate + 2 H+ => ATP + CO2 + Ammonium  (cytosol)
   Rhea 10154, 10152; KEGG R00150; MetaNetX MNXR96482

54. THIELEC
   Oxidized electron acceptor + Reduced thioredoxin => Reduced electron acceptor + 2 H+ + Oxidized thioredoxin  (cytosol)

55. THIH
   Reduced thioredoxin => 2 H+ + Oxidized thioredoxin  (cytosol)

56. GDPDPKE
   ATP + GTP + 6 H+ => AMP + PppGpp  (cytosol)
   Genes: relA [CD630_27440] or CD630_03450

57. GDTPR
   H2O + PppGpp => 8 H+ + Phosphate + Guanosine 3',5'-bis(diphosphate)  (cytosol)
   Genes: CD630_34910 or CD630_03450

58. PPGPPDPE
   H2O + PppGpp => GTP + 7 H+ + Diphosphate  (cytosol)
   Genes: relA [CD630_27440]

59. Pyruvate kinase(3) (PYK3), EC 2.7.1.40
   GDP + H+ + Phosphoenolpyruvate => GTP + Pyruvate  (cytosol)
   Genes: pyk [CD630_33940]
   Rhea 30295, 30296; KEGG R00430; MetaNetX MNXR100460

60. ANTDR
   ATP + Reduced FMN => DATP + FMN + H2O  (cytosol)
   Genes: nrdD [CD630_01080]

61. 5'-nucleotidase (AMP) (NTD7), EC 3.1.3.5
   AMP + H2O => Adenosine + Phosphate  (cytosol)
   Genes: CD630_01990 or CD630_25370
   Rhea 29376, 29378; KEGG R00183; MetaNetX MNXR102037

62. Adenosine deaminase (ADA), EC 3.5.4.4
   Adenosine + H2O + H+ => Inosine + Ammonium  (cytosol)
   Genes: add [CD630_17470] or tadA [CD630_00150]
   Rhea 24411, 24408; KEGG R01560; MetaNetX MNXR95432

63. Purine-nucleoside phosphorylase (Inosine) (PUNP5), EC 2.4.2.15, 2.4.2.1
   Inosine + Phosphate => Hypoxanthine + Alpha-D-Ribose 1-phosphate  (cytosol)
   Genes: pupG [CD630_12240]
   Rhea 27649, 27647; KEGG R01863; MetaNetX MNXR103347

64. Inosine hydrolase (INSH), EC 3.2.2.8, 3.2.2.2, 3.2.2.1
   H2O + Inosine => Hypoxanthine + D-Ribose  (cytosol)
   Genes: iunH [CD630_16820]
   Rhea 16658, 16657; KEGG R01770; MetaNetX MNXR100844

65. Purine-nucleoside phosphorylase (Adenosine) (PUNP1), EC 2.4.2.1
   Adenosine + Phosphate => Adenine + Alpha-D-Ribose 1-phosphate  (cytosol)
   Genes: pupG [CD630_12240]
   Rhea 27644, 27645; KEGG R01561; MetaNetX MNXR103343

66. Adenine phosphoribosyltransferase (ADPT), EC 2.4.2.8, 2.4.2.7
   Adenine + 5-Phospho-alpha-D-ribose 1-diphosphate => AMP + Diphosphate  (cytosol)
   Genes: apt [CD630_27450] or purR [CD630_35170]
   Rhea 16610, 16612; KEGG R00190; MetaNetX MNXR95482

67. Adenosine hydrolase (ADNUC), EC 3.2.2.8, 3.2.2.7, 3.2.2.1
   Adenosine + H2O => Adenine + D-Ribose  (cytosol)
   Genes: iunH [CD630_16820]
   Rhea 18672, 18671; KEGG R01245; MetaNetX MNXR95459

68. Deoxyguanylate kinase (dGMP:ATP) (DGK1), EC 2.7.4.13, 2.7.4.12, 2.7.4.8
   ATP + DGMP => ADP + DGDP  (cytosol)
   Genes: gmk [CD630_25880]
   Rhea 12697, 12699; KEGG R02090; MetaNetX MNXR97320

69. Deoxyguanosine kinase (DGNSK), EC 2.7.1.74, 2.7.1.145, 2.7.1.113
   ATP + Deoxyguanosine => ADP + DGMP + H+  (cytosol)
   Genes: gmk [CD630_25880]
   Rhea 19204, 19201; KEGG R01967; MetaNetX MNXR97323

70. 5'-nucleotidase (dGMP) (NTD8), EC 3.1.3.5, 3.1.3.89
   DGMP + H2O => Deoxyguanosine + Phosphate  (cytosol)
   Genes: CD630_25370 or CD630_01990
   Rhea 29382, 29380; KEGG R01968; MetaNetX MNXR102038

71. Purine-nucleoside phosphorylase (Deoxyadenosine) (PUNP2), EC 2.4.2.1
   Deoxyadenosine + Phosphate => 2-Deoxy-D-ribose 1-phosphate + Adenine  (cytosol)
   Genes: pupG [CD630_12240]
   Rhea 27743, 27742; KEGG R02557; MetaNetX MNXR103344

72. Deoxyadenylate kinase (DADK), EC 2.7.4.11, 2.7.4.13, 2.7.4.3
   ATP + DAMP => ADP + DADP  (cytosol)
   Genes: adk [CD630_00910]
   Rhea 23100, 23103; KEGG R01547; MetaNetX MNXR96117

73. Deoxyadenosine deaminase (DADA), EC 3.5.4.4
   Deoxyadenosine + H2O + H+ => Deoxyinosine + Ammonium  (cytosol)
   Genes: add [CD630_17470] or tadA [CD630_00150]
   Rhea 28193, 28190; KEGG R02556; MetaNetX MNXR97076

74. 5'-nucleotidase (dAMP) (NTD6), EC 3.1.3.5, 3.1.3.89
   DAMP + H2O => Deoxyadenosine + Phosphate  (cytosol)
   Genes: CD630_25370 or CD630_01990
   Rhea 29371, 29374; KEGG R02088; MetaNetX MNXR102036

75. Deoxyadenosine kinase (DADNK), EC 2.7.1.74, 2.7.1.145, 2.7.1.76
   ATP + Deoxyadenosine => ADP + DAMP + H+  (cytosol)
   Rhea 23455, 23452; KEGG R02089; MetaNetX MNXR97079

Genes: CD630_20740, xdhA, xdhA1, CD630_20800, xdhC1, CD630_20870, xdhC2, XdhD, XdhC3, xdhB, CD630_31770, hpt, hpt1, nudF, gmk, xpt, adk, purF, iunH, relA, CD630_03450, purG, pupG, CD630_01990, CD630_25370, CD630_34910, add, tadA, purN, purB, lysS, purL, purH, guaA, guaD, nrdE, nrdF, CD630_12610, CD630_08410, purC, CD630_04890, purA, apt, purR, nrdD, purD, purE, guaB, pyk, grdA, grdE, grdD, grdC, grdB, grdX